# SMAD7 (SMAD family member 7)

Organism: Homo sapiens
Source: OmniPath curated transcription factor targets

Targets, with the resources that list them (10):
- HMOX1 (heme oxygenase 1): CollecTRI, GEREDB, TRRUST; PMID 11018038
- TGFBR1 (transforming growth factor beta receptor 1): CollecTRI, TRRUST; PMID 15221015
- CDK1 (cyclin dependent kinase 1): CollecTRI, ExTRI, GEREDB, TFactS, TRRUST; PMID 11180003, 15023526
- TGFB1 (transforming growth factor beta 1): CollecTRI, ExTRI, TRRUST; PMID 10753944, 10887185, 11180003, 11385614, 11448947, 11912247, 14600158, 15496141 and 11 more
- KRT14 (keratin 14): CollecTRI, ExTRI, GEREDB, TFactS, TRRUST; PMID 15023526
- SMAD3 (SMAD family member 3): CollecTRI, SIGNOR; PMID 30017632
- MET (MET proto-oncogene, receptor tyrosine kinase): CollecTRI, TFactS, TRRUST; PMID 15339794
- CDKN1A (cyclin dependent kinase inhibitor 1A): CollecTRI, ExTRI, GEREDB, NTNU.Curated, TRRUST; PMID 10878024, 11180003, 12185267, 15555279, 15922743, 20104486
- CDKN2B (cyclin dependent kinase inhibitor 2B): CollecTRI, TRRUST; PMID 15555279
- MYC (MYC proto-oncogene, bHLH transcription factor): CollecTRI, GEREDB, TRRUST; PMID 15555279, 15922743
